Organism: Homo sapiens
Source: CollecTRI2
Regulator class: candidate transcription cofactor
Content: signed links from curated resources and from text mining of abstracts (ExTRI2); counts in brackets are statements of an increase or a decrease

Targets with no sign in the literature, given a positive sign by the database's default rules (1):
- PXDC1 (PX domain containing 1): ExTRI2; PMID 31234833

Regulator: FAM50B (family with sequence similarity 50 member B)
